CBP1 (SGD:S000003745)
Organism: Saccharomyces cerevisiae S288C
Type: Gene Ontology causal activity model

Annotated activities:
- CBP1 has mRNA binding; input COB [PMID 9343381]
- CBP1 acts in mitochondrial mRNA catabolic process [PMID 9343381]
- CBP1 acts in aerobic respiration [PMID 9343381]
Other statements:
- CBP1 (located in mitochondrion) [PMID 2104848]